Organism: Homo sapiens
Source: CollecTRI
Content: signed transcription factor to target gene interactions collected from curated and text-mined resources

Repressed targets (1):
- ESR1 (estrogen receptor 1): GOA; PMID 11875103

Transcription factor: RBFOX2 (RNA binding fox-1 homolog 2)
